NYYJKMXNVNFOFQ-MHZLTWQESA-N
Type: chemical
Organism: Homo sapiens
Identifier: CID:9829836

Targets:
NYYJKMXNVNFOFQ-MHZLTWQESA-N (chemical) up-regulates the activity of ADRB3 by chemical activation. PMID 20590599